Beta-Lactams (cpd22458) in ModelSEED biochemistry

formula C3H2NOR3, charge 0; SMILES *C1C(=O)N(*)C1*

Synonyms: a beta-lactam

MetaCyc Beta-Lactams; ChEBI 35627

Formed in:
- Beta-Lactams [outside] <=> Beta-Lactams [inside] (rxn58798)
- H+ [outside] + Beta-Lactams [outside] <=> H+ [inside] + Beta-Lactams [outside] (rxn60773)
Consumed in:
- H2O + Beta-Lactams <=> CPD-8550 (rxn19231, EC 3.5.2.6)